Causal activity model. Organism: Mus musculus.

1. activity of n-TUtca2 [mutant phenotype: PMID 20805887]
   is causally upstream of or within multicellular organism growth [mutant phenotype: PMID 20805887]
2. activity of n-TUtca2 [mutant phenotype: PMID 20805887]
   is causally upstream of or within skin development [mutant phenotype: PMID 20805887]
3. activity of n-TUtca2 [mutant phenotype: PMID 20805887]
   is causally upstream of or within determination of adult lifespan [mutant phenotype: PMID 20805887]
4. activity of n-TUtca2 [mutant phenotype: PMID 20805887]
   is causally upstream of or within hair follicle morphogenesis [mutant phenotype: PMID 20805887]
5. activity of n-TUtca2 [mutant phenotype: PMID 20805887]
   is causally upstream of or within epidermis development [mutant phenotype: PMID 20805887]
6. activity of n-TUtca2 [mutant phenotype: PMID 20805887]
   is causally upstream of or within keratinocyte differentiation [mutant phenotype: PMID 20805887]

Gene products: n-TUtca2

Model: n-TUtca2 mouse PMID:20805887